Dermonecrotic toxin LiSicTox-alphaIVA1 (UniProt P0DM60, HMDBP13911); also called Dermonecrotic toxin 7, LiRecDT7, Phospholipase D, Sphingomyelin phosphodiesterase D 7, DT7, PLD, SMD 7, SMase D 7, Sphingomyelinase D 7

Organism: Loxosceles intermedia
EC: 4.6.1.-
Specific function: Dermonecrotic toxins cleave the phosphodiester linkage between the phosphate and headgroup of certain phospholipids (sphingolipid and lysolipid substrates), forming an alcohol (often choline) and a cyclic phosphate (By similarity). This toxin acts on sphingomyelin (SM) with high activity (PubMed:23733617). It may also act on ceramide phosphoethanolamine (CPE), lysophosphatidylcholine (LPC) and lysophosphatidylethanolamine (LPE), but not on lysophosphatidylserine (LPS), and lysophosphatidylglycerol (LPG) (By similarity). It acts by transphosphatidylation, releasing exclusively cyclic phosphate products as second products (By similarity). Has hemolytic activity in human erythrocytes in a dose-dependent manner (PubMed:23733617). In vivo, this toxin induces dermonecrosis, edema, hemorrhage, massive inflammatory response, as well as vascular permeability (PubMed:23733617). In addition, thrombus formation has also been detected in dermal blood vessels (PubMed:23733617). It also induces platelet aggregation (By similarity). It is noteworthy that a Glu-248 replaces the Asp present in paralogs, without decrease in catalytic and hemolytic activities (PubMed:23733617).

Associated metabolites:
Lysophosphatidylcholine

Gene Ontology:
Biological process: hemolysis in other organism; lipid catabolic process
Cellular component: extracellular region
Molecular function: lyase activity; toxin activity; phosphoric diester hydrolase activity; metal ion binding

References:
PMID 23733617